Possible Homo sapiens genes, matched automatically to the figure's text: MAP3K1, SOX9, CTNNB1

Caption: The MAP3K1 gene mutation causes increased phosphorylation of the downstream MAP kinase pathway targets–MAPK11, MAP3K and MAPK1, thereby promoting phosphorylation of ERR1/2 and p38 and ultimately leading to 46, XY DSD. Increased phosphorylation of ERK1/2 and p38 may result in decreased expression of SOX9 and increased activity of β-catenin, respectively, which are important signaling molecules in testicular and ovarian-promoting pathways.
Paper: Novel compound variants of the AR and MAP3K1 genes are related to the clinical heterogeneity of androgen insensitivity syndrome. Yiping Cheng, et al. Biosci Rep. 2020 May 29;40(5):BSR20200616. PMC7953519, F7
Pathway figure: Novel compound variants of the AR and MAP3K1 genes are related to the clinical heterogeneity of androgen insensitivity syndrome
